Category: Lymphangioleiomyomatosis
Organism: Homo sapiens
Source: DisGeNet, disease

Members (5):
- HES1, JAG2, TSC1, TSC2, VEGFD